Malonyl-CoA biosynthesis in Blochmanniella pennsylvanica (strain BPEN)

Class: Lipid metabolism

Sub-pathway: malonyl-CoA from acetyl-CoA
Step 1 of 1: Acetyl-coenzyme A carboxylase carboxyl transferase subunit alpha, gene accA (BPEN_295), UniProt Q493B6, EC 2.1.3.15
  N(6)-carboxybiotinyl-L-lysyl-[protein] + acetyl-CoA = N(6)-biotinyl-L-lysyl-[protein] + malonyl-CoA [RHEA:54728]
  Location: Cytoplasm
  Evidence for the pathway: by sequence model
Step 1 of 1: Acetyl-coenzyme A carboxylase carboxyl transferase subunit beta, gene accD (BPEN_511), UniProt Q492H4, EC 2.1.3.15
  N(6)-carboxybiotinyl-L-lysyl-[protein] + acetyl-CoA = N(6)-biotinyl-L-lysyl-[protein] + malonyl-CoA [RHEA:54728]
  Cofactors: Zn(2+)
  Location: Cytoplasm
  Function: Component of the acetyl coenzyme A carboxylase (ACC) complex. Biotin carboxylase (BC) catalyzes the carboxylation of biotin on its carrier protein (BCCP) and then the CO(2) group is transferred by the transcarboxylase to acetyl-CoA to form malonyl-CoA.
  Evidence for the pathway: by sequence model
